calcium fructoborate
Homo sapiens, Comparative Toxicogenomics Database, MeSH C507177

Calcium fructoborate affects the expression of protein:
- AKT1, BAX, EIF4EBP1, RPS6KB1, TSC1 (PMID 35174920)

Calcium fructoborate results in increased expression of protein:
- PTEN, TSC2 (PMID 35174920)

Calcium fructoborate results in decreased expression of protein:
- BCL2 (PMID 35174920)

Calcium fructoborate results in decreased expression of mRNA:
- FYN (PMID 35174920)

Calcium fructoborate results in increased expression of mRNA:
- HCK (PMID 35174920)

Effects on cell and tissue processes:
- calcium fructoborate results in decreased cellular metabolic process, in Caco-2 Cells (PMID 35174920)
